Reaction: tetramycolyl-hexaarabinoside--tdm1--tdm3--tre---Mtb = tetra-mycolyl-hexa-arabinose-compounds--all
Not balanced or not checked.
Compounds:
- tetramycolyl-hexaarabinoside--tdm1--tdm3--tre---Mtb (MNXM13017; seedM:cpd16993)
- tetra-mycolyl-hexa-arabinose-compounds--all (MNXM5941; seedM:cpd16976)

The same reaction in each source database:
- ModelSEED: tetramycolyl-hexaarabinoside--tdm1--tdm3--tre---Mtb = tetra-mycolyl-hexa-arabinose-compounds--all

Names: tetra-mycolyl-hexaarabinose-synthesis-conglomeration; TMHASFLUX2

Source identifiers: ModelSEED rxn13544
MetaNetX MNXR137585
